# N5-Hydroxy-L-ornithine + Anhydromevalonyl-CoA <=> N5-Anhydromevalonyl-N5-hydroxy-L-ornithine + CoA
KEGG reaction R13753

## Equation
N5-Hydroxy-L-ornithine + Anhydromevalonyl-CoA <=> N5-Anhydromevalonyl-N5-hydroxy-L-ornithine + CoA

## Substrate-product pairs
N5-Hydroxy-L-ornithine / N5-Anhydromevalonyl-N5-hydroxy-L-ornithine (RC00865)

## Pathways
Biosynthesis of various siderophores (map00975)
Metabolic pathways (map01100)
Biosynthesis of secondary metabolites (map01110)

## Modules
Fusarinine C biosynthesis, ornithine => fusarinine C (M01071)

## Enzymes
(EC 2.3.1.-)

## Orthologs
N5-hydroxy-L-ornithine N5-transacylase (SIDF, K22151)

## Comment
N5-hydroxy-L-ornithine N5-transacylase

## References
Lu Y et al. An insight into the iron acquisition and homeostasis in Aureobasidium melanogenum  HN6.2 strain through genome mining and transcriptome analysis. Funct Integr Genomics 19:137-150 (2019) PMID:30251029
